AARS1 (alanyl-tRNA synthetase)
Signalling relations curated in SPIKE. Organism: Homo sapiens.

Interacts with: YWHAZ [PMID 15161933]; HSP90AB1 (Y2H) [PMID 16263121, 17145710]